Reaction: bracteatin 6-O-beta-glucoside (MNXM1369536) + H2O (WATER) = H(+) (MNXM1) + 2',3,4,4',6'-pentahydroxychalcone 4'-O-beta-D-glucoside (MNXM4767) + O2 (MNXM735438)
Mass and charge balanced.
Compounds:
- bracteatin 6-O-beta-glucoside (MNXM1369536; chebi:66907), C21H20O12, charge 0, SMILES O=C1C(=CC2=CC(O)=C(O)C(O)=C2)OC2=CC(O[C@@H]3O[C@H](CO)[C@@H](O)[C@H](O)[C@H]3O)=CC(O)=C12
- H2O (WATER; mnx:WATER), H2O, charge 0, SMILES [H]O[H]
- H(+) (MNXM1; mnx:PROTON), H, charge 1, SMILES [H+]
- 2',3,4,4',6'-pentahydroxychalcone 4'-O-beta-D-glucoside (MNXM4767; chebi:77622), C21H21O11, charge -1, SMILES O=C(/C=C/C1=CC=C(O)C(O)=C1)C1=C(O)C=C(O[C@@H]2O[C@H](CO)[C@@H](O)[C@H](O)[C@H]2O)C=C1[O-]
- O2 (MNXM735438; chebi:15379), O2, charge 0, SMILES O=O

The same reaction in each source database:
- Rhea: 2',3,4,4',6'-pentahydroxychalcone 4'-O-beta-D-glucoside + O2 + H(+) = bracteatin 6-O-beta-glucoside + H2O

Names: aureusidin synthase
EC numbers: 1.21.3.6 (aureusidin synthase)
Source identifiers: Rhea 34199
MetaNetX MNXR196110
